Organism: Homo sapiens
Assembly: Heterodimer

Components:
- CDK2 (Cyclin-dependent kinase 2, UniProt P24941), 1 copy
- CCNB3 (G2/mitotic-specific cyclin-B3, UniProt Q8WWL7), 1 copy

EC: 2.7.11.22
Evidence: physical interaction evidence used in manual assertion (ECO:0000353); intact:EBI-767792

Complex: Cyclin B3-CDK2 complex
Complex Portal accession: CPX-2009

Cyclin-dependent protein kinase complex. Required for G2 to M phase transition of the mitotic cell cycle. Complex formation enables substrate binding to the kinase, leads to a rearrangement of the catalytic site and exposes Thr-161 of CDK2 for phosphorylation and subsequent activation.

Gene Ontology: cyclin B3-CDK2 complex (GO:0097127); G2/M transition of mitotic cell cycle (GO:0000086)